Reaction: dihydro-6-demethylsterigmatocystin = versicolorin B
Not balanced or not checked.

The same reaction in each source database:
- KEGG: Versicolorin B <=> Dihydrodemethylsterigmatocystin
- MetaCyc: versicolorin B => dihydrodemethylsterigmatocystin
- ModelSEED: Versicolorin C = dihydrodemethylsterigmatocystin

Names: RXN-9499.c

Source identifiers: KEGG R10480, MetaCyc RXN-9499, ModelSEED rxn25628
MetaNetX MNXR113818
